Organism: Sodalis glossinidius (strain morsitans)

Sub-pathway: GMP from guanine
Step 1 of 1: Xanthine-guanine phosphoribosyltransferase, gene gpt (SG0598), UniProt Q2NVF2, EC 2.4.2.-, 2.4.2.22
  guanine + 5-phospho-alpha-D-ribose 1-diphosphate => GMP + diphosphate [RHEA:25424]
  xanthine + 5-phospho-alpha-D-ribose 1-diphosphate => XMP + diphosphate [RHEA:10800]
  hypoxanthine + 5-phospho-alpha-D-ribose 1-diphosphate => IMP + diphosphate [RHEA:17973]
  Cofactors: Mg(2+)
  Location: Cell inner membrane; Peripheral membrane protein
  Function: Purine salvage pathway enzyme that catalyzes the transfer of the ribosyl-5-phosphate group from 5-phospho-alpha-D-ribose 1-diphosphate (PRPP) to the N9 position of the 6-oxopurines guanine and xanthine to form the corresponding ribonucleotides GMP (guanosine 5'-monophosphate) and XMP (xanthosine 5'-monophosphate), with the release of PPi. To a lesser extent, also acts on hypoxanthine.
  Evidence for the pathway: by sequence model

Pathway: GMP biosynthesis via salvage pathway (purine metabolism) in Sodalis glossinidius (strain morsitans).
